Organism: Bos taurus
Type: enzyme
EC: 2.3.2.23
General function: Involved in ATP binding
Specific function: Catalyzes the covalent attachment of ubiquitin to other proteins. Functions in the E6/E6-AP-induced ubiquitination of p53/TP53. Promotes ubiquitination and subsequent proteasomal degradation of FLT3.

## Pathways
Protein modification; Protein ubiquitination

## Associated metabolites
L-Lysine

Protein: Ubiquitin/ISG15-conjugating enzyme E2 L6 (gene UBE2L6, UniProt A5PJC4, BMDBP00967)